Causal activity model. Organism: Mus musculus.

1. activity of Rnf220 [PMID 39526890]
   is causally upstream of or within step 2 (gene expression) [PMID 39526890]
2. gene expression
   occurs in: pons [PMID 39526890]
3. activity of Rnf220 [PMID 39526890]
   is causally upstream of or within step 4 (gene expression) [PMID 39526890]
4. gene expression
   occurs in: neuron [PMID 39526890]; hindbrain [PMID 39526890]
5. activity of Rnf220 [PMID 39526890]
   is causally upstream of or within step 6 (protein polyubiquitination) [PMID 39526890]
6. protein polyubiquitination
   input: Wdr5 [PMID 39526890]
7. activity of Rnf220 [PMID 39526890]
   is causally upstream of or within step 8 (protein catabolic process) [PMID 39526890]
8. protein catabolic process
   input: Wdr5 [PMID 39526890]

Gene products: Rnf220, Wdr5

Model: Rnf220 mouse PMID:39526890